lipoxin A4
Sus scrofa, Comparative Toxicogenomics Database, MeSH C040527

Effects on cell and tissue processes:
- [Cadmium Chloride affects lipoxin A4 metabolic process] which results in increased abundance of lipoxin A4, in Myocardium (PMID 33626375)
